Pathway figure: Licochalcone A Suppresses Migration and Invasion of Human Hepatocellular Carcinoma Cells through Downregulation of MKK4/JNK via NFKB Mediated Urokinase Plasminogen Activator Expression
Paper: Licochalcone A Suppresses Migration and Invasion of Human Hepatocellular Carcinoma Cells through Downregulation of MKK4/JNK via NF-κB Mediated Urokinase Plasminogen Activator Expression. Jen-Pi Tsai, et al. PLoS One. 2014;9(1):e86537. PMC3899273, F7
Candidate Homo sapiens genes, from OCR of the figure and alias matching: MAPK9, NFKB1, MAP2K4, MAPK8

Caption: LicA inhibits uPA expression and subsequent cancer cell migration and invasion through a downregulation of the MKK4/JNK signaling pathway and NF-κB transcriptional activation.
